A compound

Properties
- Formula: C18H28O3
- Exact mass: 292.2038
- Mol weight: 292.41

Classification
- Lipids > FA  Fatty acyls > FA02 Octadecanoids > FA0200 Other Octadecanoids

The compound described above: alpha-Licanic acid
KEGG compound C08319
Also called: (9Z,11E,13E)-4-Oxooctadeca-9,11,13-trienoic acid; 4-Oxo-9,11,13-octadecatrienoic acid; 4-Oxo-cis-9,trans-11,trans-13-octadecatrienoic acid

Cross-references
- CAS: 623-99-4
- PubChem: 10517
- ChEBI: 28771
- LIPIDMAPS: LMFA02000273
- KNApSAcK: C00001222
- J-GLOBAL: J11.523A
